galactosylcyclitol biosynthesis

Organisms with evidence: Lathyrus oleraceus, Vigna angularis
Source: MetaCyc

Identifier: PWY-5338
Pathway class: Cyclitol Biosynthesis
Expected taxonomic range: Fabaceae

Steps:
1. D-pinitol + galactinol => galactopinitol A + myo-inositol (EC 2.4.1.-; RXN-8277)
   enzyme: galactopinitol A synthase, gene not recorded (protein galactosylononitol synthase / stachyose synthase)
   enzyme: D-pinitol galactinol:galactopinitol A galactosyltransferase [Pisum sativum], encoded by STS1 (Q93XK2)
2. galactopinitol A + galactinol => ciceritol + myo-inositol (EC 2.4.1.-; RXN-8279)
   enzyme: ciceritol synthase, gene not recorded (protein galactosylononitol synthase / stachyose synthase)
3. D-ononitol + galactinol => D-galactosylononitol + myo-inositol (EC 2.4.1.-; RXN-8281)
   enzyme: galactosyltransferase [Pisum sativum], encoded by RFS (Q8VWN6)
   enzyme: D-ononitol galactinol:D-galactosylononitol galactosyltransferase [Pisum sativum], encoded by STS1 (Q93XK2)
   enzyme: D-galactosylononitol synthase, gene not recorded (protein galactosylononitol synthase / stachyose synthase)
   enzyme: D-galactosylononitol synthase [Vigna angularis], encoded by STS1 (Q9SBZ0); inhibited by raffinose (competitive)
4. D-pinitol + galactinol => galactopinitol B + myo-inositol (EC 2.4.1.-; RXN-8278)
   enzyme: galactopinitol B synthase, gene not recorded (protein galactosylononitol synthase / stachyose synthase)

Genes (2): STS1, RFS
